ModelSEED model template for fungi. Each reaction is followed by the functional roles that bring it into a model.

2-(2'-Methylthio)ethylmalate <=> 3-(2'-Methylthio)ethylmalate (rxn13975; conditional)
L-Amino acid + 10-Methylthio-2-decanoic acid <=> 2-Oxo acid + Hexahomomethionine (rxn14055; conditional)
2 NADPH + 2 O2 + 2 H+ + Hexahomomethionine <=> 3 H2O + 2 NADP + CO2 + 9-Methylthiononanaldoxime (rxn14161; conditional)
H2O + S-(Phenylacetothiohydroximoyl)-L-cysteine <=> NH3 + Pyruvate + H+ + Phenylthioacetohydroximate (rxn14068; gapfilling)
UDP-glucose + Phenylthioacetohydroximate <=> UDP + Desulfoglucotropeolin (rxn02299; conditional)
3-phosphoadenylylsulfate + Desulfoglucotropeolin <=> Adenosine 3-5-bisphosphate + H+ + Glucotropeolin (rxn02300; conditional)
3-phosphoadenylylsulfate + p-Hydroxybenzyldesulphoglucosinolate <=> Adenosine 3-5-bisphosphate + H+ + Sinalbin (rxn14025; gapfilling)
3-phosphoadenylylsulfate + 3-Methylthiopropyl-desulfoglucosinolate <=> Adenosine 3-5-bisphosphate + H+ + Glucoiberverin (rxn14133; gapfilling)
H2O + Acetyl-CoA + 9-Methylthio-2-nonanoic acid <=> CoA + H+ + 2-(7'-Methylthio)heptylmalate (rxn14102; conditional)
2-(7'-Methylthio)heptylmalate <=> 3-(7'-Methylthio)heptylmalate (rxn14156; conditional)
L-Amino acid + 2-Oxo-5-methylthiopentanoic acid <=> 2-Oxo acid + Homomethionine (rxn14118; conditional)
2 NADPH + 2 O2 + 2 H+ + Homomethionine <=> 3 H2O + 2 NADP + CO2 + 4-Methylthiobutanaldoxime (rxn13984; conditional)
NADPH + O2 + H+ + L-Cysteine + 4-Methylthiobutanaldoxime <=> 2 H2O + NADP + S-(4-Methylthiobutylthiohydroximoyl)-L-cysteine (rxn14273; gapfilling)
H2O + S-(4-Methylthiobutylthiohydroximoyl)-L-cysteine <=> NH3 + Pyruvate + H+ + 4-Methylthiobutylthiohydroximate (rxn14339; gapfilling)
UDP-glucose + 4-Methylthiobutylthiohydroximate <=> UDP + 3-Methylthiopropyl-desulfoglucosinolate (rxn14074; conditional)
L-Amino acid + 8-Methylthio-2-octanoic acid <=> 2-Oxo acid + Tetrahomomethionine (rxn14125; conditional)
2 NADPH + 2 O2 + 2 H+ + Tetrahomomethionine <=> 3 H2O + 2 NADP + CO2 + 7-Methylthioheptanaldoxime (rxn14305; conditional)
2 NADPH + 2 O2 + 2 H+ + L-Homophenylalanine <=> 3 H2O + 2 NADP + CO2 + 3-Phenylpropionaldoxim (rxn14127; conditional)
H2O + S-(Hydroxyphenylacetothiohydroximoyl)-L-cysteine <=> NH3 + Pyruvate + H+ + p-Hydroxyphenylacetothiohydroximate (rxn14130; gapfilling)
UDP-glucose + p-Hydroxyphenylacetothiohydroximate <=> UDP + p-Hydroxybenzyldesulphoglucosinolate (rxn14194; conditional)
2 NADPH + 2 O2 + 2 H+ + L-Valine <=> 3 H2O + 2 NADP + CO2 + Isobutyraldehyde oxime (rxn14165; conditional)
L-Amino acid + 2-Oxo-7-methylthioheptanoic acid <=> 2-Oxo acid + Trihomomethionine (rxn14175; conditional)
2 NADPH + 2 O2 + 2 H+ + Trihomomethionine <=> 3 H2O + 2 NADP + CO2 + 6-Methylthiohexanaldoxime (rxn14285; conditional)
H2O + Acetyl-CoA + 2-Oxo-5-methylthiopentanoic acid <=> CoA + H+ + 2-(3'-Methylthio)propylmalate (rxn14183; conditional)
2-(3'-Methylthio)propylmalate <=> 3-(3'-Methylthio)propylmalate (rxn14248; conditional)
H2O + Acetyl-CoA + 2-Oxo-7-methylthioheptanoic acid <=> CoA + H+ + 2-(5'-Methylthio)pentylmalate (rxn14205; conditional)
2-(5'-Methylthio)pentylmalate <=> 3-(5'-Methylthio)pentylmalate (rxn14278; conditional)
L-Amino acid + 9-Methylthio-2-nonanoic acid <=> 2-Oxo acid + Pentahomomethionine (rxn14290; conditional)
2 NADPH + 2 O2 + 2 H+ + Pentahomomethionine <=> 3 H2O + 2 NADP + CO2 + 8-Methylthiooctanaldoxime (rxn14237; conditional)
H2O + Acetyl-CoA + 2-Oxo-6-methylthiohexanoic acid <=> CoA + H+ + 2-(4'-Methylthio)butylmalate (rxn14308; conditional)
2-(4'-Methylthio)butylmalate <=> 3-(4'-Methylthio)butylmalate (rxn14059; conditional)
H2O + Acetyl-CoA + 8-Methylthio-2-octanoic acid <=> CoA + H+ + 2-(6'-Methylthio)hexylmalate (rxn14347; conditional)
2-(6'-Methylthio)hexylmalate <=> 3-(6'-Methylthio)hexylmalate (rxn13995; conditional)
2 NADPH + 2 O2 + 2 H+ + L-Leucine <=> 3 H2O + 2 NADP + CO2 + 3-Methylbutyraldehyde oxime (rxn14376; conditional)
L-Amino acid + 2-Oxo-6-methylthiohexanoic acid <=> 2-Oxo acid + Dihomomethionine (rxn14384; conditional)
2 NADPH + 2 O2 + 2 H+ + Dihomomethionine <=> 3 H2O + 2 NADP + CO2 + 5-Methylthiopentanaldoxime (rxn13986; conditional)
3-phosphoadenylylsulfate + 4-Methylthiobutyl-desulfoglucosinolate <=> Adenosine 3-5-bisphosphate + H+ + Glucoerucin (rxn14362; gapfilling)

The pathway above is Glucosinolate biosynthesis.